Transcription factor: TAF12 (TATA-box binding protein associated factor 12)
Species: Homo sapiens
Database: CollecTRI
Content: signed transcription factor to target gene interactions collected from curated and text-mined resources

Activated targets (1):
- ATF7 (activating transcription factor 7): GOA; PMID 17264123
